Pathway figure: CRS group is related to the regulation of cell activity related signaling pathways
Paper: RADA16 and SAAP148 Peptide‐Modified Collagen Self‐Assembled Hydrogels for Accelerated Healing of Infected Wounds. Qian Liu, et al. Adv Sci (Weinh). 2026 Jan;13(6). PMC12866832, F10
Possible Homo sapiens genes, matched automatically to the figure's text: EGFR, EGF, TGFA, RAC1, CDC42, GRB2, PAK1, PAK2, GAB1, RHOA, MTOR, JUN

Caption: The CRS group is related to the regulation of cell activity related signaling pathways. Based on spatial proteomics analysis of wound healing tissue samples (volcano plots and KEGG pathway enrichment), the key signaling pathways regulating repair processes were mapped. In the CRS group, EGFR downregulated cell proliferation‐related activities via the ERBB/MAPK signaling pathway; RTK suppressed protein synthesis through the mTOR/PI3K‐Akt signaling axis; and PAK attenuated inflammatory responses by inhibiting the expression of pro‐inflammatory mediators (e.g., IL‐1β, TNF‐α) via the JNK/p38 MAPK cascade
